4-epianhydrotetracycline
Homo sapiens, Comparative Toxicogenomics Database, MeSH C016229

Effects on cell and tissue processes:
- [sodium arsenite affects hydrocarbon metabolic process] which results in decreased abundance of 4-epianhydrotetracycline, in Hep G2 Cells (PMID 38734222)
